MNXR198743: reaction in the MetaNetX namespace

Reaction: FMNH2 + dibenzothiophene 5-oxide + O2 = dibenzothiophene 5,5-dioxide + FMN + H(+) + H2O
Mass and charge balanced.
Compounds:
- FMNH2 (MNXM1107623; chebi:57618), C17H21N4O9P, charge -2, SMILES CC1=C(C)C=C2C(=C1)NC1=C(NC(=O)NC1=O)N2C[C@H](O)[C@H](O)[C@H](O)COP(=O)([O-])[O-]
- dibenzothiophene 5-oxide (MNXM11363; chebi:23683), C12H8OS, charge 0, SMILES O=S1C2=CC=CC=C2C2=CC=CC=C21
- O2 (MNXM735438; chebi:15379), O2, charge 0, SMILES O=O
- dibenzothiophene 5,5-dioxide (MNXM11362; chebi:90356), C12H8O2S, charge 0, SMILES O=S1(=O)C2=CC=CC=C2C2=CC=CC=C21
- FMN (MNXM1364148; chebi:58210), C17H18N4O9P, charge -3, SMILES CC1=C(C)C=C2C(=C1)N=C1C(=O)[N-]C(=O)N=C1N2C[C@H](O)[C@H](O)[C@H](O)COP(=O)([O-])[O-]
- H(+) (MNXM1; mnx:PROTON), H, charge 1, SMILES [H+]
- H2O (WATER; mnx:WATER), H2O, charge 0, SMILES [H]O[H]

The same reaction in each source database:
- MetaCyc RXN-622: dibenzothiophene-5-oxide + FMNH2 + dioxygen => dibenzothiophene-5,5-dioxide + FMN + H2O + H+
- Rhea 49080: dibenzothiophene 5-oxide + FMNH2 + O2 = dibenzothiophene 5,5-dioxide + FMN + H2O + H(+)
